# Alox15 (Polyunsaturated fatty acid lipoxygenase ALOX15, Q02759), Rattus norvegicus

Lipid metabolism enzyme curated in SwissLipids (SLP:000001609). Curated reactions: 1.

- 12(S)-HPETE => (8S)-hydroxy-(11S,12S)-epoxy-(5Z,9E,14Z)-eicosatrienoate [RHEA:50217]